LPS lipid A biosynthesis in Mycobacterium sp. (strain KMS)

Class: Bacterial outer membrane biogenesis

Member: Bifunctional protein GlmU, gene glmU (Mkms_4334), UniProt A1UL17, EC 2.7.7.23, 2.3.1.157
  alpha-D-glucosamine 1-phosphate + acetyl-CoA = N-acetyl-alpha-D-glucosamine 1-phosphate + CoA + H(+) [RHEA:13725]
  N-acetyl-alpha-D-glucosamine 1-phosphate + UTP + H(+) = UDP-N-acetyl-alpha-D-glucosamine + diphosphate [RHEA:13509]
  Cofactors: Mg(2+)
  Location: Cytoplasm
  Function: Catalyzes the last two sequential reactions in the de novo biosynthetic pathway for UDP-N-acetylglucosamine (UDP-GlcNAc). The C-terminal domain catalyzes the transfer of acetyl group from acetyl coenzyme A to glucosamine-1-phosphate (GlcN-1-P) to produce N-acetylglucosamine-1-phosphate (GlcNAc-1-P), which is converted into UDP-GlcNAc by the transfer of uridine 5-monophosphate (from uridine 5-triphosphate), a reaction catalyzed by the N-terminal domain.
  Evidence for the pathway: by sequence model
